ADP-L-glycero-beta-D-manno-heptose biosynthesis in Escherichia fergusonii (strain ATCC 35469 / DSM 13698 / CCUG 18766 / IAM 14443 / JCM 21226 / LMG 7866 / NBRC 102419 / NCTC 12128 / CDC 0568-73)

Class: Nucleotide-sugar biosynthesis

Sub-pathway: ADP-L-glycero-beta-D-manno-heptose from D-glycero-beta-D-manno-heptose 7-phosphate
Step 1 of 4: Bifunctional protein HldE, gene hldE (EFER_2996), UniProt B7LQC9, EC 2.7.1.167, 2.7.7.70
  D-glycero-beta-D-manno-heptose 7-phosphate + ATP = D-glycero-beta-D-manno-heptose 1,7-bisphosphate + ADP + H(+) [RHEA:27473]
  D-glycero-beta-D-manno-heptose 1-phosphate + ATP + H(+) = ADP-D-glycero-beta-D-manno-heptose + diphosphate [RHEA:27465]
  Evidence for the pathway: by sequence model
Step 3 of 4: Bifunctional protein HldE, gene hldE (EFER_2996), UniProt B7LQC9, EC 2.7.1.167, 2.7.7.70
  D-glycero-beta-D-manno-heptose 7-phosphate + ATP = D-glycero-beta-D-manno-heptose 1,7-bisphosphate + ADP + H(+) [RHEA:27473]
  D-glycero-beta-D-manno-heptose 1-phosphate + ATP + H(+) = ADP-D-glycero-beta-D-manno-heptose + diphosphate [RHEA:27465]
  Function: Catalyzes the phosphorylation of D-glycero-D-manno-heptose 7-phosphate at the C-1 position to selectively form D-glycero-beta-D-manno-heptose-1,7-bisphosphate.
  Function: Catalyzes the ADP transfer from ATP to D-glycero-beta-D-manno-heptose 1-phosphate, yielding ADP-D-glycero-beta-D-manno-heptose.
  Evidence for the pathway: by sequence model
Step 4 of 4: ADP-L-glycero-D-manno-heptose-6-epimerase, gene hldD (EFER_3908), UniProt B7LVH8, EC 5.1.3.20
  ADP-D-glycero-beta-D-manno-heptose = ADP-L-glycero-beta-D-manno-heptose [RHEA:17577]
  Cofactors: NADP(+)
  Evidence for the pathway: by sequence model
